decamethylcyclopentasiloxane
Homo sapiens, Comparative Toxicogenomics Database, MeSH C114768

Decamethylcyclopentasiloxane results in decreased expression of mRNA:
- ATM, ATR, BRCA2, CHEK1, CHEK2 (PMID 27601420)

Decamethylcyclopentasiloxane affects the expression of mRNA:
- BRCA1 (PMID 27601420)

Decamethylcyclopentasiloxane results in decreased expression of protein:
- BRCA1 (PMID 27601420)

Decamethylcyclopentasiloxane binds to protein:
- ESR2 (PMID 31836225)

Decamethylcyclopentasiloxane results in increased activity of protein:
- NR1I2 (PMID 25680588)

Effects on cell and tissue processes:
- decamethylcyclopentasiloxane results in increased mammary gland epithelial cell proliferation, in Mammary Glands, Human, Epithelial Cells (PMID 27601420)
